caffeate 3,4-dioxygenase
Rhea reaction RHEA:22216

Enzyme classification: EC 1.13.11.22, caffeate 3,4-dioxygenase
Equation: (E)-caffeate + O2 = 3-(2-carboxyethenyl)-cis,cis-muconate + 2 H(+)
Participants:
- (E)-caffeate [trans-caffeate]: CHEBI:57770; formula C9H7O4, charge -1; SMILES O=C([O-])/C=C/c1ccc(O)c(O)c1
- O2 [dioxygen]: CHEBI:15379; formula O2, charge 0; SMILES O=O
- 3-(2-carboxyethenyl)-cis,cis-muconate [3-(2-carboxylatoethenyl)-cis,cis-muconate(3−)]: CHEBI:57713; formula C9H5O6, charge -3; SMILES O=C([O-])C=C(/C=C\C(=O)[O-])/C=C\C(=O)[O-]
- 2 x H(+) [hydron]: CHEBI:15378; formula H, charge 1; SMILES [H+]
Reaction SMILES (left to right): O=C([O-])/C=C/C1=CC(O)=C(O)C=C1.O=O>>O=C([O-])C=C(/C=C\C(=O)[O-])/C=C\C(=O)[O-].[H+].[H+]
Status: approved, chemically balanced.
Gene Ontology function: GO:0047762 caffeate 3,4-dioxygenase activity
Cross-references: MetaCyc CAFFEATE-34-DIOXYGENASE-RXN; KEGG R03365

Literature: PMID:5776526
